# NLRP6 inflammasome

Organism: Homo sapiens
Source: CORUM
Cell line: HEK293 cells
Purification: anti tag coimmunoprecipitation
Reference: PMID 26638072

Microbiota-modulated metabolites drive NLRP6 inflammasome activation and downstream epithelial IL-18-induced AMP secretion, thereby providing favorable conditions for wild-type microbiota colonization. Distortion of this balanced AMP landscape by inflammasome deficiency drives dysbiosis development. (PMID:26638072)

Subunits (3):
- CASP1 (caspase 1): Caspase-1
- NLRP6 (NLR family pyrin domain containing 6): NACHT, LRR and PYD domains-containing protein 6
- PYCARD (PYD and CARD domain containing): Apoptosis-associated speck-like protein containing a CARD

Synonyms: CASP1-NLRP6-PYCARD inflammasome complex
Functions: pattern recognition receptor signaling pathway; response to bacterium; positive regulation of interleukin-18 production; biological process involved in symbiotic interaction; innate immune response; regulation of inflammatory response; canonical inflammasome complex
